Organism: Mus musculus
Source: iPTMnet
Note: the organism is that of the substrates

Substrates (phosphorylation sites) (3):
- Pdgfrb (platelet derived growth factor receptor, beta polypeptide): Y685 (UniProt); Y933 (UniProt); Y969 (UniProt); PMID 14993293
- Rin1 (Ras and Rab interactor 1): Y35 (UniProt); PMID 18034455
- Arhgap35 (Rho GTPase activating protein 35): Y1105 (UniProt); PMID 16971514

Enzyme: ABL2
